MNXR195321: dihydroorotate dehydrogenase (quinone)

Reaction: Reduced DHOD-orotate complex (MNXM1137608) = Reduced DHOD (MNXM1137610) + orotate (MNXM235)
Not balanced or not checked.
Compounds:
- Reduced DHOD-orotate complex (MNXM1137608; sabiorkM:32534)
- Reduced DHOD (MNXM1137610; sabiorkM:32536)
- orotate (MNXM235; chebi:30839), C5H3N2O4, charge -1, SMILES O=C1C=C(C(=O)[O-])NC(=O)N1
EC numbers: 1.3.5.2 (dihydroorotate dehydrogenase (quinone))

The same reaction in each source database:
- SABIO-RK 15965: Reduced DHOD-orotate complex = Orotate + Reduced DHOD
